MNXR174928: oligopeptide-transporting ATPase

Reaction: H(+) [side 1] + ADP [side 1] + Dendroamide A [side 1] + phosphate [side 1] = ATP [side 1] + Dendroamide A [side 2] + H2O [side 1]
Mass and charge balanced. Transport between compartments.
EC numbers: 3.6.3.23 (Transferred entry: 7.4.2.6)

The same reaction in each source database:
- ModelSEED rxn18615 (oligopeptide-transporting ATPase; 3.6.3.23-RXN.ce.metaexp.CPD-10393_CPD-10393; ATP phosphohydrolase (oligopeptide-importing); oligopeptide permease): H2O [inside] + ATP [inside] + dendroamide A [outside] = ADP [inside] + Phosphate [inside] + H+ [inside] + dendroamide A [inside]
